MIBiG BGC0000155: T-toxin

Organism: Bipolaris maydis (NCBI taxon 5016)
Biosynthetic class: PKS
Locus: FJ943499.1
Annotation: completeness unknown, quality questionable, entry retired (Retired in the 2.0 release for unknown reasons).

Compounds
- T-toxin: C41H68O13, 768.4660 Da; SMILES CCCCCC(CC(CC(=O)CCCC(=O)CC(CC(=O)CCCCCC(=O)CC(CC(=O)CCCC(=O)CC(CC(=O)CCCC(=O)C)O)O)O)O)O; database ids pubchem:119129

References: PMID 8953776, PMID 20192833